MNXR206339: reaction in the MetaNetX namespace

Reaction: CMP + 1,2-di-(7Z-tetradecenoyl)-sn-glycero-3-phospho-(1'-sn-glycerol-3'-phosphate) + H(+) = CDP-1,2-di-(7Z-tetradecenoyl)-sn-glycerol(2-) + sn-glycerol 3-phosphate
Mass and charge balanced.

The same reaction in each source database:
- VMH PGSA141: CDP-1,2-ditetradec-7-enoylglycerol + Glycerol 3-phosphate => h + CMP + Phosphatidylglycerophosphate (ditetradec-7-enoyl, n-C14:1)
